Reaction: 1-Naphthalenesulfonic acid + CYP73A1 <-> Enzyme-ligand complex (SABIO-RK)

Helianthus tuberosus: trans-cinnamate 4-monooxygenase (EC 1.14.14.91), CYP73A1 (Q04468). Source: Design of fluorescent substrates and potent inhibitors of CYP73As, P450s that catalyze 4-hydroxylation of cinnamic acid in higher plants (PMID 9398253).
  1-Naphthalenesulfonic acid + CYP73A1 => Enzyme-ligand complex; tissue tuber